EC 5.4.4.8: linalool isomerase

Other names: 3,1-hydroxyl-Delta(1)-Delta(2)-mutase (linalool isomerase)
Class: Isomerases (EC 5.-.-.-) > Intramolecular transferases (EC 5.4.-.-) > Transferring hydroxy groups (EC 5.4.4.-)
Reaction catalysed:
- linalool = (2E)-geraniol
Rhea reactions: linalool = (2E)-geraniol (RHEA:54656)
Comments:
- Isolated from the bacterium Thauera linaloolentis grown on (RS)-linalool as the sole source of carbon.
- Unlike EC 5.4.4.4, which only acts on (S)-linalool, this enzyme acts equally well on both enantiomers.
Pathways recorded on its proteins:
- Terpene metabolism; monoterpene degradation (1)

Swiss-Prot proteins (1 in 1 organisms):
- Thauera linaloolentis (strain DSM 12138 / JCM 21573 / CCUG 41526 / CIP 105981 / IAM 15112 / NBRC 102519 / 47Lol): lis (N6Z5E2)
